yW-58 (cpd36772) in ModelSEED biochemistry

formula C19H25N6O13P2R2, charge -1; SMILES *OP(=O)([O-])OC[C@H]1O[C@@H](n2cnc3c(=O)n4c(CC[C@H]([NH3+])C(=O)OC)c(C)nc4n(C)c32)[C@H](O)[C@@H]1OP(=O)([O-])O*

Synonyms: 7-(3-amino-3-methylcarboxypropyl)-wyosine37 in tRNAPhe; 7-[(3S)-4-methoxy-(3-amino-3-carboxypropyl)]-wyosine37 in tRNAPhe; yW-58 in tRNAPhe

MetaCyc yW-58

Formed in:
- S-Adenosyl-L-methionine + yW-72 <=> S-Adenosyl-homocysteine + yW-58 (rxn43348, EC 2.1.1.290)
Consumed in:
- CO2 + S-Adenosyl-L-methionine + yW-58 <=> S-Adenosyl-homocysteine + 2 H+ + tRNAPhe-wybutosine (rxn40525, EC 2.3.1.231)